coenzyme A biosynthesis

Organism: Mus musculus
Source: MouseCyc (gene list; steps from MetaCyc)

Steps:
1. (R)-4'-phosphopantothenate + L-cysteine + CTP => (R)-4'-phosphopantothenoyl-L-cysteine + diphosphate + CMP + H+ (EC 6.3.2.5; P-PANTOCYSLIG-RXN)
2. H+ + (R)-4'-phosphopantothenoyl-L-cysteine => 4'-phosphopantetheine + CO2 (EC 4.1.1.36; P-PANTOCYSDECARB-RXN)
3. H+ + 4'-phosphopantetheine + ATP => 3'-dephospho-CoA + diphosphate (EC 2.7.7.3; PANTEPADENYLYLTRAN-RXN)
4. 3'-dephospho-CoA + ATP => coenzyme A + ADP + H+ (EC 2.7.1.24; DEPHOSPHOCOAKIN-RXN)

Genes (8): Dcakd, Coasy, Ppcdc, Ppcs, Pank4, Pank3, Pank1, Pank2

Identifier: COA-PWY
Synonyms: CoA biosynthesis
Pathway class: Coenzyme A Biosynthesis
Part of: superpathway of coenzyme A biosynthesis I (bacteria); superpathway of coenzyme A biosynthesis II (plants)
Linked pathways: (R)-4'-phosphopantothenate -> phosphopantothenate biosynthesis I; 3'-dephospho-CoA -> citrate lyase activation
Expected taxonomic range: Bacteria
Key reactions: dephospho-CoA kinase
References: PMID 11856338, 9636153, 12860978, 15893380, 19915531, 16415216, 15192104, 19915539, 12614618

Summary (from the reference record of this pathway):
General Background

Coenzyme A (CoA) is a cofactor of ubiquitous occurrence in plants, bacteria, and animals needed in a large number of enzymatic reactions central to intermediary metabolism, including the oxidation of fatty acids, carbohydrates, and amino acids. Coenzyme A is the common acyl carrier in prokaryotic and eukaryotic cells required for a multitude of reactions for both biosynthetic and degradative pathways amongst others forming derivatives that are key intermediates in energy metabolism [PMID 16415216].

The biosynthesis of CoA is of equal importance with regard to its recognition as a target for antibacterial drug discovery and to the association of human neurodegenerative disorder with mutations in EC 2.7.1.33, pantothenate kinase [PMID 15893380].

About This Pathway

The CoA biosynthesis precursor 3-methyl-2-oxobutanoate is an intermediate in the synthesis of L-valine (see L-valine biosynthesis). This compound is converted in two steps to (R)-pantoate, as shown in phosphopantothenate biosynthesis I. The latter is converted into (R)-4'-phosphopantothenate is two steps, involving a β-alanine ligase and a kinase. In most organsims the ligase acts before the kinase ( EC 6.3.2.1, pantoate—β-alanine ligase (AMP-forming) followed by EC 2.7.1.33, pantothenate kinase, as described in phosphopantothenate biosynthesis I and phosphopantothenate biosynthesis II. However, in archaea the order is reversed, and EC 2.7.1.169, pantoate kinase acts before EC 6.3.2.36, 4-phosphopantoate—β-alanine ligase, as described in phosphopantothenate biosynthesis III.

The kinases are feedback inhibited by CoA itself, accounting for the primary regulatory mechanism of CoA biosynthesis. The addition of L-cysteine to (R)-4'-phosphopantothenate, resulting in the formation of R-4'-phosphopantothenoyl-L-cysteine (PPC), is followed by decarboxylation of PPC to 4'-phosphopantetheine. The ultimate reaction is catalyzed by EC 2.7.1.24, dephospho-CoA kinase, which converts 4'-phosphopantetheine to CoA. All enzymes of this pathway are essential for growth.

The reactions in the biosynthetic route towards CoA are identical in most organisms, although there are differences in the functionality of the involved enzymes. In plants every step is catalyzed by single monofunctional enzymes, whereas in bacteria and mammals bifunctional enzymes are often employed [PMID 16415216].

About this pathway in yeast

The conversion of R-4'-phosphopantothenoyl-L-cysteine to 4'-phosphopantetheine is catalyzed by EC 4.1.1.36, phosphopantothenoylcysteine decarboxylase. In Saccharomyces cerevisiae this is a unique heterotrimeric enzyme encoded by three genes, CAB3, SIS2 and VHS3 which although similar in structure are irreplaceable and fulfill distinctive essential functions in the protein complex. Two of the three genes, SIS2 and VHS3, are moonlighting proteins which are not only involved as PPCDC subunits in CoA biosynthesis but also known to be inhibitors/negative regulators of the serine/threonine protein phosphatase Ppz1 [PMID 9636153, 11856338, 15192104]. Hence, this enzyme complex stands as an example of cross-talks between metabolic and signaling pathways indicating the possibility of exerting regulatory influence from one pathway to another [PMID 19915531].
